Transport systems of one family in the Transporter Classification Database (Putative transport proteins).

Putative transporter of 247 aas and 6 TMSs.
  Example: PT of Anaeromyxobacter dehalogenans [Proteobacteria]
  Protein: Q2IEW4 - Uncharacterized protein - Anaeromyxobacter dehalogenans (strain 2CP-C) - 6 TMS

Putative transporter of 251 aas and 6 TMSs
  Example: PT of Prochlorococcus marinus [Cyanobacteria]
  Protein: A2CDJ1 - Uncharacterized protein - Prochlorococcus marinus (strain MIT 9303) - 5 TMS

Putative transporter of 279 aas and 6 TMSs.
  Example: PT of Hyphomicrobium nitrativorans [Proteobacteria]
  Protein: V5SJJ8 - Uncharacterized protein - Hyphomicrobium nitrativorans NL23 - 6 TMS

Uncharacteerized protein of 242 aas and 6 TMSs.
  Example: UP of Mycobacterium gilvum [Actinobacteria]
  Protein: A4T5F4 - Uncharacterized protein - Mycobacterium gilvum (strain PYR-GCK) - 6 TMS

Uncharacterized protein of 355 aas and 10 TMS (5 5).
  Example: UP of Stanieria cyanosphaera [Cyanobacteeria]
  Protein: K9XRZ6 - Uncharacterized protein - Stanieria cyanosphaera (strain ATCC 29371 / PCC 7437) - 10 TMS

This is The Putative Uncharacterized Transporter-1 (PUT1) Family (TC 9.B.175).